Curated chemical-gene interactions, Comparative Toxicogenomics Database
Organism: Cavia porcellus

The compound results in increased expression of protein:
- TAC1, TACR1 (PMID 24085318)

The compound results in decreased activity of protein:
- MME (PMID 24085318)

Interactions in context:
- naringin inhibits the reaction [[the compound co-treated with Capsaicin] results in increased expression of CXCL8 protein] (PMID 22575871)
- [the compound co-treated with Capsaicin] results in increased expression of CXCL8 protein (PMID 22575871)
- naringin inhibits the reaction [the compound results in decreased activity of MME protein] (PMID 24085318)
- naringin inhibits the reaction [[the compound co-treated with Capsaicin] results in increased activity of MPO protein] (PMID 22575871)
- [the compound co-treated with Capsaicin] results in increased activity of MPO protein (PMID 22575871)
- naringin inhibits the reaction [[the compound co-treated with Capsaicin] results in increased expression of PTGR1 protein] (PMID 22575871)
- [the compound co-treated with Capsaicin] results in increased expression of PTGR1 protein (PMID 22575871)
- naringin inhibits the reaction [the compound results in increased expression of TAC1 protein] (PMID 24085318)
- naringin inhibits the reaction [the compound results in increased expression of TACR1 protein] (PMID 24085318)
- naringin inhibits the reaction [[the compound co-treated with Capsaicin] results in increased expression of TNF protein] (PMID 22575871)
- [the compound co-treated with Capsaicin] results in increased expression of TNF protein (PMID 22575871)

Effects on cell and tissue processes:
- naringin inhibits the reaction [[the compound co-treated with Capsaicin] results in increased neutrophil migration], in Lung (PMID 22575871)
- naringin inhibits the reaction [[the compound co-treated with Capsaicin] results in increased neutrophil migration], in Trachea (PMID 22575871)
- [the compound co-treated with Capsaicin] results in increased neutrophil migration, in Lung (PMID 22575871)
- [the compound co-treated with Capsaicin] results in increased neutrophil migration, in Trachea (PMID 22575871)
- the compound results in increased protein modification process, in Lens, Crystalline (PMID 29196190)
- naringin inhibits the reaction [[the compound co-treated with Capsaicin] results in decreased superoxide dismutase activity], in Lung (PMID 22575871)
- [the compound co-treated with Capsaicin] results in decreased superoxide dismutase activity, in Lung (PMID 22575871)

Compound: Tobacco Smoke Pollution (MeSH D014028)
